Reaction: NADH (MNXM10) + CO2 (MNXM13) + pyruvate (MNXM23) = (S)-malate (MNXM1107192) + NAD(+) (MNXM8)
Mass and charge balanced.
Compounds:
- NADH (MNXM10; chebi:57945), C21H27N7O14P2, charge -2, SMILES NC(=O)C1=CN([C@@H]2O[C@H](COP(=O)([O-])OP(=O)([O-])OC[C@H]3O[C@@H](N4C=NC5=C4N=CN=C5N)[C@H](O)[C@@H]3O)[C@@H](O)[C@H]2O)C=CC1
- CO2 (MNXM13; chebi:16526), CO2, charge 0, SMILES O=C=O
- pyruvate (MNXM23; chebi:15361), C3H3O3, charge -1, SMILES CC(=O)C(=O)[O-]
- (S)-malate (MNXM1107192; chebi:15589), C4H4O5, charge -2, SMILES O=C([O-])C[C@H](O)C(=O)[O-]
- NAD(+) (MNXM8; chebi:57540), C21H26N7O14P2, charge -1, SMILES NC(=O)C1=CC=C[N+]([C@@H]2O[C@H](COP(=O)([O-])OP(=O)([O-])OC[C@H]3O[C@@H](N4C=NC5=C4N=CN=C5N)[C@H](O)[C@@H]3O)[C@@H](O)[C@H]2O)=C1

The same reaction in each source database:
- BiGG: CO2 CO2 + Nicotinamide adenine dinucleotide - reduced + Pyruvate = L-Malate + Nicotinamide adenine dinucleotide
- KEGG: (S)-Malate + NAD+ <=> Pyruvate + CO2 + NADH + H+
- MetaCyc: (S)-malate + NAD+ => pyruvate + CO2 + NADH
- Rhea: (S)-malate + NAD(+) = pyruvate + CO2 + NADH
- SABIO-RK: NAD+ + L-Malate = Pyruvate + NADH + H+ + CO2
- ModelSEED: NAD + L-Malate = NADH + CO2 + Pyruvate
- VMH: Nicotinamide adenine dinucleotide + L-malate => Nicotinamide adenine dinucleotide - reduced + Carbon dioxide + Pyruvate

Names: Malic enzyme (NAD); Malic enzyme NAD mitochondrial; (S)-malate:NAD+ oxidoreductase (decarboxylating); 'malic' enzyme; (S)-malate:NAD+ oxidoreductase (oxaloacetate-decarboxylating); Malic enzyme; NAD-linked malic enzyme; NAD-malic enzyme; NAD-specific malic enzyme; Pyruvic-malic carboxylase; R00214; R_S__malate_NAD__oxidoreductase__decarboxylating_; malate dehydrogenase (oxaloacetate decarboxylating); malate dehydrogenase (oxaloacetate-decarboxylating); malate oxidoreductase; malic enzyme; malic enzyme (NAD); malicenzyme; pyruvic-malic carboxylase; 1.1.1.39-RXN.m; R__S__malate_NAD__oxidoreductase__decarboxylating_; R_R00214_p; 1.1.1.39-RXN.w; malate dehydrogenase (decarboxylating); malate dehydrogenase (oxaloacetate-decarboxylating) (NADP(+))
EC numbers: 1.1.1.38 (malate dehydrogenase (oxaloacetate-decarboxylating)); 1.1.1.39 (malate dehydrogenase (decarboxylating)); 1.1.1.40 (malate dehydrogenase (oxaloacetate-decarboxylating) (NADP(+)))
Source identifiers: BiGG ME1, BiGG ME1m, KEGG R00214, MetaCyc 1.1.1.39-RXN, MetaCyc RXN-19748, Rhea 12653, SABIO-RK 141, ModelSEED rxn00159, ModelSEED rxn27459, ModelSEED rxn31389, ModelSEED rxn37872, VMH ME1, VMH ME1m
MetaNetX MNXR101446
